# speF regulon

Organism: Mesorhizobium loti MAFF303099
Source: RegPrecise 3
Regulator type: RNA regulatory element
Size: 1 genes in 1 operons
Method: comparative genomics reconstruction; positions are relative to the first gene's start codon

Regulated operons:
Operon speF
  Element: GCTTGCCCAAAGTCG... at -437 (score 286.7)
  speF (mll2974): Ornithine decarboxylase (EC 4.1.1.17) / Arginine decarboxylase (EC 4.1.1.19)

Biological process: Ornithine degradation
Regulator family: RF00518
Regulog: speF - Rhizobiales
